# acyl-[acyl-carrier protein],reduced-flavodoxin:oxygen oxidoreductase (pimeloyl-[acyl-carrier protein] forming)
KEGG reaction R10123

[Equation]
Long-chain acyl-[acyl-carrier protein] + 2 Reduced flavodoxin + 3 Oxygen <=> Pimeloyl-[acyl-carrier protein] + n-Alkanal + 2 Oxidized flavodoxin + 3 H2O

[Compounds]
- H2O (C00001, H2O)
- Oxygen (C00007, O2)
- Reduced flavodoxin (C02745)
- Oxidized flavodoxin (C02869)
- n-Alkanal (C15596)
- Pimeloyl-[acyl-carrier protein] (C19845, C7H11O3SR)
- Long-chain acyl-[acyl-carrier protein] (C20683, C3H4OSR2)

[Pathways]
- Biotin metabolism (map00780)
- Metabolic pathways (map01100)
- Biosynthesis of cofactors (map01240)

[Modules]
- Biotin biosynthesis, BioI pathway, long-chain-acyl-ACP => pimeloyl-ACP => biotin (M00573)

[Enzymes]
- 1.14.15.13 pulcherriminic acid synthase (EC 1.14.14.46)

[Orthologs]
- pimeloyl-[acyl-carrier protein] synthase (bioI, CYP107H, K16593)

[Cross-references]
- RHEA: 52855 52975
